Enzyme: 16S rRNA (guanine966-N2)-methyltransferase
EC 2.1.1.171
Class: Transferases > Transferring one-carbon groups > Methyltransferases
Systematic name: S-adenosyl-L-methionine:16S rRNA (guanine966-N2)-methyltransferase
Also called: yhhF (gene name); rsmD (gene name); m2G966 methyltransferase

Reaction:
S-adenosyl-L-methionine + guanine966 in 16S rRNA = S-adenosyl-L-homocysteine + N2-methylguanine966 in 16S rRNA

Reactions in KEGG:
S-Adenosyl-L-methionine + rRNA <=> S-Adenosyl-L-homocysteine + rRNA containing N2-methylguanine (R07234)

Substrates:
S-adenosyl-L-methionine; guanine966 in 16S rRNA

Products:
S-adenosyl-L-homocysteine; N2-methylguanine966 in 16S rRNA

Comment:
The enzyme efficiently methylates guanine966 of the assembled 30S subunits in vitro. Protein-free 16S rRNA is not a substrate for RsmD [1]. The enzyme specifically methylates guanine966 at N2 in 16S rRNA.

Orthologs:
16S rRNA (guanine966-N2)-methyltransferase (rsmD, K08316): E. coli rsmD

History:
EC 2.1.1.171 created 1976 as EC 2.1.1.52, part transferred 2010 to EC 2.1.1.171

References:
Lesnyak DV et al. Methyltransferase that modifies guanine 966 of the 16 S rRNA: functional identification and tertiary structure. J Biol Chem 282:5880-7 (2007) PMID:17189261
